A compound

Properties
* Formula: C9H12N2O6
* Exact mass: 244.0695
* Mol weight: 244.20

Reactions
* UMP + H2O <=> this compound + Orthophosphate (R00963, EC 3.1.3.5, 3.1.3.-)
* ATP + this compound <=> ADP + UMP (R00964, EC 2.7.1.213, 2.7.1.48)
* GTP + this compound <=> GDP + UMP (R00968, EC 2.7.1.48)
* this compound + H2O <=> Uracil + D-Ribose (R01080, EC 3.2.2.3, 3.2.2.8)
* this compound + Orthophosphate <=> Uracil + alpha-D-Ribose 1-phosphate (R01876, EC 2.4.2.2, 2.4.2.3)
* 3'-UMP + H2O <=> this compound + Orthophosphate (R01877, EC 3.1.3.6)
* Cytidine + H2O <=> this compound + Ammonia (R01878, EC 3.5.4.5)
* Deoxyuridine + 2-Oxoglutarate + Oxygen <=> this compound + Succinate + CO2 (R01879, EC 1.14.11.3)

Pathways
* Pyrimidine metabolism (map00240)
* Metabolic pathways (map01100)
* Nucleotide metabolism (map01232)
* ABC transporters (map02010)

Modules
* Pentose bisphosphate pathway (nucleoside degradation), archaea, nucleoside/NMP => 3-PGA/glycerone phosphate (M00968)

Networks
* Lysosome (nt06551)

Classification
* Compounds with biological roles > Nucleic acids > Nucleosides > Ribonucleosides

Name of this compound: Uridine
KEGG compound C00299

Cross-references
* CAS: 58-96-8
* PubChem: 3593
* ChEBI: 16704
* KNApSAcK: C00019674
* PDB-CCD: URI[PDBj]
* J-GLOBAL: J4.593D
